# ABL2 (ABL proto-oncogene 2, non-receptor tyrosine kinase)

Organism: Homo sapiens
Source: PhosphoSitePlus kinase-substrate dataset
Notation: residue and position, then seven residues on each side, with modifiable residues in lower case

Substrates (16):
- ITGB1 (integrin subunit beta 1): Y783 DtGENPIyksAVttV in Integrin_b_cyt (in vivo and in vitro)
- MAPT (microtubule associated protein tau): Y310 GGsVQIVykPVDLsk in Tubulin-binding (in vivo); Y394 DHGAEIVyKsPVVsG (in vivo); Y197 KsGDRsGyssPGsPG (in vivo)
- CEBPB (CCAAT enhancer binding protein beta): Y78 RAIDFsPyLEPLGAP (in vivo)
- PSMA7 (proteasome 20S subunit alpha 7): Y153 QTDPsGtyHAWkANA in Proteasome (in vivo and in vitro)
- CAT (catalase): Y231 NANGEAVyCkFHYkT in Catalase (in vivo and in vitro); Y386 yRARVANyQRDGPMC in Catalase (in vivo and in vitro)
- IRF3 (interferon regulatory factor 3): Y292 rLGHCHTyWAVSEEL in IRF-3 (in vivo)
- WASL (WASP like actin nucleation promoting factor): Y256 RETSkVIyDFIEkTG in PBD (in vivo and in vitro, mouse kinase)
- PDGFRB (platelet derived growth factor receptor beta): Y686 IITEyCRyGDLVDyL in PK_Tyr_Ser-Thr (in vivo)
- ABL2 (ABL proto-oncogene 2, non-receptor tyrosine kinase): Y439 RLMtGDtytAHAGAk in PK_Tyr_Ser-Thr (in vitro); Y261 GLVTTLHyPAPKCNK (in vitro)
- HRAS (HRas proto-oncogene, GTPase): Y137 AQDLARSyGIPYIEt in Ras (in vivo)
- LGALS3 (galectin 3): Y79 GAPAPGVyPGPPSGP (in vivo and in vitro); Y118 AGPLIVPyNLPLPGG in Gal-bind_lectin (in vivo and in vitro)
- SIVA1 (SIVA1 apoptosis inducing factor): Y34 RGVCAERySQEVFEk in Siva (in vivo and in vitro)
- CRK (CRK proto-oncogene, adaptor protein): Y221 GGPEPGPyAQPsVNt (in vitro)
- GPX1 (glutathione peroxidase 1): Y98 EILNSLkyVRPGGGF in GSHPx (in vivo and in vitro)
- MICAL2 (microtubule associated monooxygenase, calponin and LIM domain containing 2): Y463 INkNFEQyTLDPGTR (in vivo and in vitro); Y488 PHQVKHLyITKELEH (in vivo and in vitro); Y445 LAERESLyRLLPQTT (in vivo and in vitro)
- WWTR1 (WW domain containing transcription regulator 1): Y321 sGLGLGCySVPTtPE (in vivo)
